MNXR144164: RXNQT-4327.c

Reaction: 7-Methylthioheptyl-desulfoglucosinolate + UDP + H(+) = UDP-alpha-D-glucose + (Z)-omega-(methylsulfanyl)octyl-thiohydroximate
Mass and charge balanced.
Compounds:
- 7-Methylthioheptyl-desulfoglucosinolate (MNXM10427; keggC:C21650), C15H29NO6S2, charge 0, SMILES CSCCCCCCC/C(=N/O)S[C@@H]1O[C@H](CO)[C@@H](O)[C@H](O)[C@H]1O
- UDP (MNXM1102128; chebi:58223), C9H11N2O12P2, charge -3, SMILES O=C1C=CN([C@@H]2O[C@H](COP(=O)([O-])OP(=O)([O-])[O-])[C@@H](O)[C@H]2O)C(=O)N1
- H(+) (MNXM1; mnx:PROTON), H, charge 1, SMILES [H+]
- UDP-alpha-D-glucose (MNXM1364019; chebi:58885), C15H22N2O17P2, charge -2, SMILES O=C1C=CN([C@@H]2O[C@H](COP(=O)([O-])OP(=O)([O-])O[C@H]3O[C@H](CO)[C@@H](O)[C@H](O)[C@H]3O)[C@@H](O)[C@H]2O)C(=O)N1
- (Z)-omega-(methylsulfanyl)octyl-thiohydroximate (MNXM8222; metacycM:CPDQT-414), C9H19NOS2, charge 0, SMILES CSCCCCCCC/C(S)=N/O
EC numbers: 2.4.1.195 (N-hydroxythioamide S-beta-glucosyltransferase)

The same reaction in each source database:
- MetaCyc RXNQT-4327: UDP-alpha-D-glucose + (Z)-omega-(methylsulfanyl)octyl-thiohydroximate => H+ + 7-(methylsulfanyl)heptyl-desulfoglucosinolate + UDP
- ModelSEED rxn27052 (RXNQT-4327.c): H+ + 8-methylthiooctylhydroximate + UDP-GLUCOSE = UDP + 7-methylthioheptyldesulfoglucosinolate
- ModelSEED rxn37542 (RXNQT-4327.c.metaexp.CPD-12575): UDP-glucose + H+ + 8-methylthiooctylhydroximate = UDP + 7-methylthioheptyldesulfoglucosinolate
